Candidate Homo sapiens genes, from OCR of the figure and alias matching: PIN1, MTOR, CTNNB1, CCND1, NOTCH1

Caption: PIN1 dysregulation and targets in hepatocellular carcinoma. PIN1 functions as an amplifier to augment the oncogenic activities of key phosphoproteins involved in HCC tumourigenesis. PIN1 gene expression is up-regulated by various transcription factors, including E2F family and activated NOTCH1 intracellular domain (NCID), but is down-regulated by miRNAs (miR-200b/c and miR-296). In addition, PIN1 inactivates retinoblastoma protein (Rb), resulting in the release of E2F for activation of PIN1 expression. Through phosphorylation-dependent prolyl isomerization, PIN1 activates the β-catenin/cyclin D1 signalling pathway by induction of β-catenin transcriptional activity and stabilization of cyclin D1 protein. In parallel, PIN1 increases the transcriptional activities of c-Jun and NF-κB, leading to an increase in cyclin D1 transcription. Furthermore, PIN1 stabilizes hepatitis B virus X protein (HBx) and enhances its transactivating activity on downstream target nuclear factor-kappa B (NF-κB), which in turn increases cyclin D1 transcription. Up-regulation of cyclin D1 leads to uncontrolled cell proliferation and tumourigenesis. In addition, PIN1 increases the antiapoptotic function of survivin to inhibit apoptosis and contribute to tumourigenesis. Through interaction with Akt and ribosomal S6 kinase (p70S6K), PIN1 also activates the PI3K/Akt/mTOR pathway to promote tumourigenesis. PIN1 enhances the transcriptional activities of hypoxia-inducible factor (HIF)-1α and activator protein (AP)-1, resulting in up-regulation of angiogenic factor vascular endothelial growth factor (VEGF) and promotion of angiogenesis.
Paper: Understanding the role of PIN1 in hepatocellular carcinoma. Chi-Wai Cheng, et al. World J Gastroenterol. 2016 Dec 7;22(45):9921-9932. PMC5143759, Figure 2
Pathway figure: PIN1 dysregulation and targets in hepatocellular carcinoma
